Ortholog: scratch
KEGG ortholog K09219
Symbol: SCRT

## Functional classification
* KEGG Orthology (KO) > Brite Hierarchies > Protein families: genetic information processing > Transcription factors
* Transcription factors > Eukaryotic type > Zinc finger > Cys2His2 Snail

## Genes in model organisms
* Homo sapiens (human): SCRT1, SCRT2
* Mus musculus (house mouse): Scrt1, Scrt2
* Caenorhabditis elegans (nematode): ces-1
* Rattus norvegicus (rat): Scrt2, Scrt1
* Danio rerio (zebrafish): scrt2, scrt1b, scrt1a

## References
* Nakakura EK et al. Mammalian Scratch: a neural-specific Snail family transcriptional repressor. Proc Natl Acad Sci U S A 98:4010-5 (2001) PMID:11274425
